Text mining of the figure suggests these Homo sapiens genes: PDK1, PTEN, TSC1, TSC2, RICTOR, RHEB, MTOR, PLD1, EIF4E, RPS6

Caption: The intracellular signalling pathways that are activated by insulin and amino acids after feeding and that lead to the activation of translation initiation in the immature skeletal muscle. The broken lines represent potential pathways that are engaged by amino acids to signal to mTOR. Insulin activates the insulin receptor (IR), IRS-1, phosphoinositide 3-kinase (PI3K) and Akt1. Akt1 inactivates tuberous sclerosis complex (TSC) 1/2 and proline-rich Akt substrate of 40 kDa (PRAS40) which thereby relieves inhibition on mTOR complex (mTORC) 1; mTORC1 promotes phosphorylation of ribosomal S6 kinase1 (S6K1) and eukaryotic initiation factor 4E-binding protein 1 (4E-BP1) that enable mRNA translation to proceed. At a specific insulin concentration, the activation of this pathway is greater in immature than mature muscle. Amino acids specifically activate mTORC1 and not mTORC2 and therefore do not produce Akt activation. The exact mechanism responsible for the enhanced stimulation of protein synthesis by leucine in the immature muscle is still uncertain.
Paper: The making of a muscle. Marta Fiorotto. Biochem (Lond). 2012 Jun;34(3):4-11. PMC5298863, F4
Pathway figure: Intracellular signalling pathways that are activated by insulin and amino acids after feeding and that lead to the activation of translation initiation in the immature skeletal muscle
